Complex: MERS-CoV replication and transcription complex
Organism: Betacoronavirus England 1
Complex Portal accession: CPX-6463
Also called: mini RTC; RTC; replication-transcription complex; E-RTC; elongation RTC
Assembly: Heterohexamer

Replication and transcription complex (RTC) of the MERS-CoV coronavirus which consists of the polymerase complex (CPX-5717) and 2 helicase molecules (nsp13). Although coronavirus nsp13s have been proposed to unwind RNA in the 5' to 3' direction, the 5' extension of template RNA is fed into the active site of SARS-CoV-2 nsp13 in the 3' to 5' direction. RNA polymerase has been known to possess a “backtrack” feature, in which the productive elongation and translocation complexes are in the same conformation to facilitate reversible backward motion during RNA synthesis. The SARS-CoV-2 RTC structure suggests it has the same function here. The nsp12 nucleotidyltransferase (NiRAN) domain possesses guanylyltransferase activity, catalyzing the formation of the cap core structure (GpppA) on the nascent mRNA. ADP-Mg2+ binds in the catalytic site of this domain.

Properties: One of the nsp13 molecules stabilizes the overall architecture of the complex by interacting with both nsp7-nsp8-nsp12-RNA and the second nsp13 protein. This anchors the 5'-extension of RNA template, and enables continue transcription using the 5′ leader as a template, possibly by a second RTC complex. Orientation shifts of nsp13 results in its variable interactions with other components of this complex. While the second nsp13 molecule strongly binds to nsp12, the first makes only a weak hydrophobic contact. nsp9 monomer (K9N7C7-PRO_0000422447, not dimer CPX-5778) inhibits nsp12 guanylyltransferase activity.

Gene Ontology: RNA-directed 5'-3' RNA polymerase activity (GO:0003968); double-stranded RNA binding (GO:0003725); viral RNA genome replication (GO:0039694); viral RNA-directed RNA polymerase complex (GO:0031381); guanylyltransferase activity (GO:0070568); RNA helicase activity (GO:0003724)

Components:
- rep processed chain (Replicase polyprotein 1ab, UniProt K9N7C7-PRO_0000422445), 1 copy
- rep processed chain (Replicase polyprotein 1ab, UniProt K9N7C7-PRO_0000422446), 2 copies
- rep processed chain (Replicase polyprotein 1ab, UniProt K9N7C7-PRO_0000422449), 1 copy
- rep processed chain (Replicase polyprotein 1ab, UniProt K9N7C7-PRO_0000422450), 2 copies

Disease: Severe acute respiratory syndrome (SARS) [EFO:0000694]: A viral respiratory infection caused by the SARS coronavirus. It is transmitted through close person-to-person contact. It is manifested with high fever, headache, dry cough and myalgias. It may progress to pneumonia and cause death.
Evidence: biological system reconstruction evidence based on orthology evidence used in manual assertion (ECO:0005544)
References: PMID 32277040, PMID 16228002, PMID 19875418, PMID 31138817, PMID 31987001, PMID 18255185, PMID 32015508, PMID 33232691, PMID 32783916, PMID 33208736